Ortholog: ATP-dependent RNA helicase DbpA
KEGG ortholog K05591
Symbol: dbpA
EC: 5.6.2.6

## Functional classification
  KEGG Orthology (KO) > Brite Hierarchies > Protein families: genetic information processing > Ribosome biogenesis
  Enzymes > 5. Isomerases > 5.6  Isomerases altering macromolecular conformation > 5.6.2  Enzymes altering nucleic acid conformation > 5.6.2.6  RNA 3'-5' helicase
  Ribosome biogenesis > Prokaryotic type > rRNA helicases

## Genes in model organisms
  Escherichia coli K-12 MG1655: dbpA
  Pseudomonas aeruginosa PAO1: dbpA

## Cross-references
  COG: COG0513
  GO: 0034458

## References
  Tsu CA et al. The Escherichia coli DEAD protein DbpA recognizes a small RNA hairpin in 23S rRNA. RNA 7:702-9 (2001) PMID:11350034
